Pathway figure: Intracellular post-translational modifications of calreticulin
Paper: Mechanisms of Translocation of ER Chaperones to the Cell Surface and Immunomodulatory Roles in Cancer and Autoimmunity. Valerie R. Wiersma, et al. Front Oncol. 2015;5:7. PMC4310273, F4
Text mining of the figure suggests these Mus musculus genes: Ate1, Padis4, Cit

Caption: Intracellular post-translational modifications of calreticulin. Mis-folded proteins directly leave the ER and are ubiquitinated in the cytosol before degradation in the proteasome. Calreticulin has been shown to be transported to the cytosol possibly via the nucleus. Within the nucleus, calreticulin is exposed to protein arginase deaminase 4 (PAD4) where it may be citrullinated before being shuttled to the cytosol in association with nuclear export proteins. There is no evidence of calreticulin being ubiquitinated in the cytosol, but it does encounter arginyl-tRNA transferases, which can arginylate the protein. The addition of arginine on the protein can be further citrullinated in the cytosol in the presence of iNOS as a byproduct of nitric oxide production from the conversion of arginine to citrulline. Both citrullinated and arginylated isoforms of calreticulin have been found outside of the cell, where they exert specific biological functions. Artificial glycosylation of calreticulin leads to the secretion of calreticulin out of the cell via the secretory pathway and glycosylated isoforms of calreticulin have been observed in human myeloid cells.
